znfl1 (ZFIN:ZDB-GENE-030828-6)
Organism: Danio rerio
Type: Gene Ontology causal activity model

Annotated activities:
- znfl1 acts causally upstream of or within hindbrain development [mutant phenotype: PMID 30472261]